Organism: Streptococcus mutans serotype c (strain ATCC 700610 / UA159)

Member: Sucrose-6-phosphate hydrolase, gene scrB (SMU_1843), UniProt P13522, EC 3.2.1.26
  Hydrolysis of terminal non-reducing beta-D-fructofuranoside residues in beta-D-fructofuranosides.
  Location: Cytoplasm

Pathway: sucrose metabolism (glycan biosynthesis) in Streptococcus mutans serotype c (strain ATCC 700610 / UA159).
